RHEA:29775: alpha-D-ribose-1-phosphate 5-kinase (ATP)

Enzyme classification: EC 2.7.1.239, alpha-D-ribose-1-phosphate 5-kinase (ATP)
Equation: alpha-D-ribose 1-phosphate + ATP = alpha-D-ribose 1,5-bisphosphate + ADP + H(+)
Participants:
- alpha-D-ribose 1-phosphate [α-D-ribose 1-phosphate(2−)]: CHEBI:57720; formula C5H9O8P, charge -2; SMILES O=P([O-])([O-])O[C@H]1O[C@H](CO)[C@@H](O)[C@H]1O
- ATP [ATP(4−)]: CHEBI:30616; formula C10H12N5O13P3, charge -4; SMILES Nc1ncnc2c1ncn2[C@@H]1O[C@H](COP(=O)([O-])OP(=O)([O-])OP(=O)([O-])[O-])[C@@H](O)[C@H]1O
- alpha-D-ribose 1,5-bisphosphate [α-D-ribose 1,5-bisphosphate(4−)]: CHEBI:68688; formula C5H8O11P2, charge -4; SMILES O=P([O-])([O-])OC[C@H]1O[C@H](OP(=O)([O-])[O-])[C@H](O)[C@@H]1O
- ADP [ADP(3−)]: CHEBI:456216; formula C10H12N5O10P2, charge -3; SMILES Nc1ncnc2c1ncn2[C@@H]1O[C@H](COP(=O)([O-])OP(=O)([O-])[O-])[C@@H](O)[C@H]1O
- H(+) [hydron]: CHEBI:15378; formula H, charge 1; SMILES [H+]
Reaction SMILES (left to right): O=P([O-])([O-])O[C@H]1O[C@H](CO)[C@@H](O)[C@H]1O.NC1=NC=NC2=C1N=CN2[C@@H]1O[C@H](COP(=O)([O-])OP(=O)([O-])OP(=O)([O-])[O-])[C@@H](O)[C@H]1O>>O=P([O-])([O-])OC[C@H]1O[C@H](OP(=O)([O-])[O-])[C@H](O)[C@@H]1O.NC1=NC=NC2=C1N=CN2[C@@H]1O[C@H](COP(=O)([O-])OP(=O)([O-])[O-])[C@@H](O)[C@H]1O.[H+]
Status: approved, chemically balanced.
Cross-references: MetaCyc RXN0-1402; KEGG R13089

Enzymes curated in Swiss-Prot (1 proteins, 1 organisms):
- Halopiger xanaduensis (strain DSM 18323 / JCM 14033 / SH-6): Halxa_1682, ATP-dependent ribose-1-phosphate kinase (F8D4I6; physiological direction left-to-right; experimental; PMID:36434094)

Literature: PMID:29866806, PMID:36434094
